MNXR110718: R07005

Reaction: (1R)-Hydroxy-(2R)-glutathionyl-1,2-dihydronaphthalene = (1R)-Hydroxy-(2R)-N-acetyl-L-cysteinyl-1,2-dihydronaphthalene
Not balanced or not checked.

The same reaction in each source database:
- KEGG R07005: (1R)-Hydroxy-(2R)-glutathionyl-1,2-dihydronaphthalene <=> (1R)-Hydroxy-(2R)-N-acetyl-L-cysteinyl-1,2-dihydronaphthalene
- ModelSEED rxn04812 (R07005): (1R)-Hydroxy-(2R)-glutathionyl-1,2-dihydronaphthalene = (1R)-Hydroxy-(2R)-N-acetyl-L-cysteinyl-1,2-dihydronaphthalene
